Causal activity model. Organism: Mus musculus.

1. activity of Elmod1 [PMID 34818063]
   occurs in: cilium [PMID 34818063]
   is causally upstream of or within protein transport [PMID 34818063]

2. activity of Elmod3 [PMID 34818063]
   occurs in: cilium [PMID 34818063]
   is causally upstream of or within protein transport [PMID 34818063]

3. activity of Elmod1 [PMID 34818063]
   occurs in: cilium [PMID 34818063]
   is causally upstream of or within intracellular protein localization [PMID 34818063]

4. activity of Elmod3 [PMID 34818063]
   occurs in: cilium [PMID 34818063]
   is causally upstream of or within intracellular protein localization [PMID 34818063]

5. activity of Elmod1 [PMID 34818063]
   occurs in: Golgi apparatus [PMID 34818063]
   is causally upstream of or within intracellular protein localization [PMID 34818063]

6. activity of Elmod3 [PMID 34818063]
   occurs in: Golgi apparatus [PMID 34818063]
   is causally upstream of or within intracellular protein localization [PMID 34818063]

7. activity of Elmod1 [PMID 34818063]
   is causally upstream of or within cilium assembly [PMID 34818063]

8. activity of Elmod3 [PMID 34818063]
   is causally upstream of or within cilium assembly [PMID 34818063]

Gene products: Elmod1, Elmod3

Model: Elmod1, Elmod3 mouse PMID:34818063